Complex: Ryanodine 1 complex
Organism: Oryctolagus cuniculus
Complex Portal accession: CPX-3136
Also called: skeletal muscle ryanodine receptor complex; skeletal muscle-type ryanodine receptor complex; skeletal muscle calcium release channel complex; Type 1 ryanodine receptor complex
Assembly: Homotetramer

A large homotetrameric intracellular calcium channel predominantly of the skeletal muscle that is crucial for excitation-contraction (E-C) coupling. Following the depolarization of the transverse tubule (T-tubule) membrane, RyR1 opening releases Ca2+ stored in the sarcoplasmic reticulum (SR) into the myoplasm. This increase of cytoplasmic Ca2+ triggers the interaction of actin and myosin that causes contraction of the muscle fibers. Implicated in skeletal muscle development, ossification, dermatogenesis and cardiovascular development. Expressed in the brain, where it can mediate the NO-induced release of Ca2+ from intracellular stores in neurons. The E-C coupling involves the mechanical interaction between RyR1 in the SR and DHPR (also known as L-type Ca2+ channel, CPX-3189) in the T-tubule. There is some evidence to suggest that this happens through the direct physical interaction of the two channels. FKBP12 binds and co-purifies with RyR1, but the intrinsic isomerase activity is not essential for RyR effects. FKBP is believed to physically stabilize the coordinated gating of the four RyRs in one RyR homotetramer and may be involved in the physical coupling between RyR tetramers. RyR1 physically interacts with various other proteins, small molecules and ions that modulate its activity: Low Ca+2 concentration activates RyR1, by binding to specific high-affinity Ca+2 sites. High Ca+2 concentration inhibits RyR1, by binding to less specific low-affinity Ca+2 sites. S100A1 binds speciﬁcally to the puriﬁed RyR1 in a Ca2+ dependent manner, at regions overlapping with CaM binding sites, and enhances the open probability of RyR1 reconstituted in lipid bilayers. TRDN, ASPH, CACNA1S and ATP stimulates RyR1 channel activity. Calmodulin with bound calcium inhibits the RYR1 channel activity, as is binding to magnesium ions (Mg+2).

Properties: The functional form of the Ryr1 calcium channel is a 30 S homotetramer of negatively charged and cooperatively coupled subunits of high molecular weight. There is in vitro evidence for homodimer and homotrimer formation, but no evidence for functional relevance of these complexes. MW (tetramer) = 2.2MDa The calcium release channel activity resides in the C-terminal region while the remaining part of the protein constitutes the foot structure spanning the junctional gap between the sarcoplasmic reticulum (SR) and the T-tubule. The basic architecture can be described as a mushroom, with a large cup representing ~80% of the volume located in the cytoplasm and the stalk crossing the membrane into the SR/ER lumen. The large cytoplasmic domain is the site of interactions with a large number of the modulators of channel activity. Specifically, the corners of the cytoplasmic area, also called clamps, are the sites of interactions with modulators. RyRs are arrayed in the SR and the clamps are likely to participate in intermolecular interactions with neighbouring RyRs. The large cytoplasmic domain is also the site of mutations that underlie the RyR channelopathies.

Gene Ontology: sarcoplasmic reticulum membrane (GO:0033017); calcium ion binding (GO:0005509); ryanodine-sensitive calcium-release channel activity (GO:0005219); ryanodine receptor complex (GO:1990425); calcium ion transmembrane transport (GO:0070588); calmodulin binding (GO:0005516)

Components:
RYR1 (Ryanodine receptor 1, UniProt P11716), 4 copies

Ligands: Calmodulin (P62160). .; FKBP1A (P62943).; CACNA1S (P07293).; TRDN (Q28820).; ASPH (U3KNY1).; Calcium ions (Ca+2) (CHEBI:29108).; ATP (CHEBI:15422). .; Magnesium ions (Mg+2) (CHEBI:18420).
Rhea reactions: RHEA:29671
PDB structures: 3J8H
EMDB maps: EMD-5014, EMD-1274, EMD-1275, EMD-2807
Evidence: physical interaction evidence used in manual assertion (ECO:0000353); intact:EBI-9542303
References: PMID 15276012, PMID 16084392, PMID 22822064, PMID 20961976, PMID 18003898, PMID 25517095, PMID 27662087